xynD to xynC operon
Bacillus subtilis 168, SubtiWiki

Genes in order:
1. xynD (BSU_18160): arabinoxylan arabinofuranohydrolase
2. xynC (BSU_18150): endo-xylanase

Repressed by: abrB
